Pathway: malonyl-CoA biosynthesis
Organism: Staphylococcus epidermidis (strain ATCC 12228 / FDA PCI 1200)

Class: Lipid metabolism

Sub-pathway: malonyl-CoA from acetyl-CoA
Step 1 of 1: Acetyl-coenzyme A carboxylase carboxyl transferase subunit alpha, gene accA (SE_1375), UniProt Q8CS67, EC 2.1.3.15
  N(6)-carboxybiotinyl-L-lysyl-[protein] + acetyl-CoA = N(6)-biotinyl-L-lysyl-[protein] + malonyl-CoA [RHEA:54728]
  Location: Cytoplasm
  Evidence for the pathway: by sequence model
Step 1 of 1: Acetyl-coenzyme A carboxylase carboxyl transferase subunit beta, gene accD (SE_1376), UniProt Q8CS66, EC 2.1.3.15
  N(6)-carboxybiotinyl-L-lysyl-[protein] + acetyl-CoA = N(6)-biotinyl-L-lysyl-[protein] + malonyl-CoA [RHEA:54728]
  Cofactors: Zn(2+)
  Location: Cytoplasm
  Evidence for the pathway: by sequence model
